Candidate Homo sapiens genes, from OCR of the figure and alias matching: MYC, CXCL1, CXCL13, AKT2, CXCL12, AKT3, AKT1, CXCL2, CXCL5, CXCL14, WNT16, WNT7A, CXCL3, WNT6, CTNNB1, WNT10B, WNT7B, WNT8A, WNT8B, CXCL8, PPBP, WNT11, WNT4, PF4, WNT1, CXCL6, WNT3A, WNT2B, WNT5A, CXCL10, CXCL11, CXCL9, WNT9B, WNT9A, WNT2, WNT3, WNT5B, WNT10A

Caption: Schematic representation of the links between chronic inflammation, oxidative stress, DNA damages and carcinogenesis. The figure represents the different mechanisms involved by chronic inflammation and resulting in dysregulation of immune response, reactive oxygen species (ROS) production, DNA damages, and subsequently the initiation of carcinogenesis.
Paper: Crosstalk Between Peroxisome Proliferator-Activated Receptor Gamma and the Canonical WNT/β-Catenin Pathway in Chronic Inflammation and Oxidative Stress During Carcinogenesis. Alexandre Vallée, et al. Front Immunol. 2018;9:745. PMC5908886, F2
Pathway figure: The links between chronic inflammation, oxidative stress, DNA damages and carcinogenesis
